Organism: Staphylococcus aureus (strain USA300 / TCH1516)

Member: GTP 3',8-cyclase, gene moaA (USA300HOU_2250), UniProt A8Z366, EC 4.1.99.22
  GTP + AH2 + S-adenosyl-L-methionine = (8S)-3',8-cyclo-7,8-dihydroguanosine 5'-triphosphate + 5'-deoxyadenosine + L-methionine + A + H(+) [RHEA:49576]
  Cofactors: [4Fe-4S] cluster
  Function: Catalyzes the cyclization of GTP to (8S)-3',8-cyclo-7,8-dihydroguanosine 5'-triphosphate.
  Evidence for the pathway: by sequence model
Member: Cyclic pyranopterin monophosphate synthase, gene moaC (USA300HOU_2256), UniProt A8Z372, EC 4.6.1.17
  (8S)-3',8-cyclo-7,8-dihydroguanosine 5'-triphosphate = cyclic pyranopterin phosphate + diphosphate [RHEA:49580]
  Function: Catalyzes the conversion of (8S)-3',8-cyclo-7,8-dihydroguanosine 5'-triphosphate to cyclic pyranopterin monophosphate (cPMP).
  Evidence for the pathway: by sequence model

Pathway: molybdopterin biosynthesis (cofactor biosynthesis) in Staphylococcus aureus (strain USA300 / TCH1516).
